A compound

Properties:
  Formula: C31H48O6
  Exact mass: 516.3451
  Mol weight: 516.71

Classification:
  Compounds with biological roles > Antibiotics > Others > Steroids
  Lipids > PR  Prenol lipids > PR01 Isoprenoids > PR0106 C30 isoprenoids (triterpenes) > PR010604 Prostostane and fusidane triterpenoids

The compound described above: Fusidic acid
KEGG compound C06694

Comment:
  Same as: D04281

Cross-references:
  CAS: 6990-06-3
  PubChem: 8919
  ChEBI: 29013
  LIPIDMAPS: LMPR0106040001
  KNApSAcK: C00023903
  PDB-CCD: FUA[PDBj]
  NIKKAJI: J16.166G
